Complex: bZIP transcription factor complex, BATF3-CEBPD
Organism: Homo sapiens
Complex Portal accession: CPX-7098
Also called: BATF3-CEBPD transcription factor complex
Assembly: Heterodimer

Transcription factor complex which binds to a specific DNA consensus sequence to regulate transcription. The DNA recognition sequence depends on the composition of the bZIP dimer with the complex either binding to the preferred region of one of the partners or to a novel bZIP cognate site.

Properties: Dimerization is mediated by the basic leucine-zipper (bZIP) 60-80 amino acid domain, consisting of a highly conserved DNA binding basic region and a more diversified leucine zipper dimerization region. The latter domain adopts an alpha helical structure where leucine, or leucine-like, side chains line up on the same side of the helix and interact with the alpha helix of the leucine zipper of the other family member to enable dimer formation. DNA binding specificity appears to be linked to low-affinity binding sites which guide transcription factors to their cognate target sites.

Gene Ontology: regulation of transcription by RNA polymerase II (GO:0006357); nucleus (GO:0005634); RNA polymerase II transcription regulatory region sequence-specific DNA binding (GO:0000977); DNA-binding transcription factor activity, RNA polymerase II-specific (GO:0000981); RNA polymerase II transcription regulator complex (GO:0090575)

Components:
CEBPD (CCAAT/enhancer-binding protein delta, UniProt P49716), 1 copy
BATF3 (Basic leucine zipper transcriptional factor ATF-like 3, UniProt Q9NR55), 1 copy

Evidence: physical interaction evidence used in manual assertion (ECO:0000353); intact:EBI-10890803
References: PMID 20102225, PMID 28186491, PMID 23661758